Equation: dimethylallyl diphosphate + L-tryptophan = 4-(3-methylbut-2-enyl)-L-tryptophan + diphosphate
Left side:
- dimethylallyl diphosphate [prenyl diphosphate(3−)]: CHEBI:57623; formula C5H9O7P2, charge -3; SMILES CC(C)=CCOP(=O)([O-])OP(=O)([O-])[O-]
- L-tryptophan [L-tryptophan zwitterion]: CHEBI:57912; formula C11H12N2O2, charge 0; SMILES [NH3+][C@@H](Cc1c[nH]c2ccccc12)C(=O)[O-]
Right side:
- 4-(3-methylbut-2-enyl)-L-tryptophan [4-(3-methylbut-2-enyl)-L-tryptophan zwitterion]: CHEBI:58209; formula C16H20N2O2, charge 0; SMILES CC(C)=CCc1cccc2[nH]cc(C[C@H]([NH3+])C(=O)[O-])c12
- diphosphate [diphosphate(3−)]: CHEBI:33019; formula HO7P2, charge -3; SMILES O=P([O-])([O-])OP(=O)([O-])O
Reaction SMILES (left to right): CC(C)=CCOP(=O)([O-])OP(=O)([O-])[O-].[NH3+][C@@H](CC1=CNC2=C1C=CC=C2)C(=O)[O-]>>CC(C)=CCC1=CC=CC2=C1/C(C[C@H]([NH3+])C(=O)[O-])=C\N2.O=P([O-])([O-])OP(=O)([O-])O
Status: approved, chemically balanced.

Enzymes curated in Swiss-Prot (15 proteins, 13 organisms):
- Aspergillus fumigatus (strain ATCC MYA-4609 / CBS 101355 / FGSC A1100 / Af293) (Neosartorya fumigata): dmaW (Q50EL0; experimental; PMID:15870460)
- Aspergillus nidulans (strain FGSC A4 / ATCC 38163 / CBS 112.46 / NRRL 194 / M139) (Emericella nidulans): nptA (C8VEJ5; experimental; PMID:23248299)
- Claviceps fusiformis (Ergot fungus): dmaW (Q12594; experimental; PMID:1605639, PMID:7488077)
- Claviceps purpurea (Ergot fungus) (Sphacelia segetum): dmaW (P0CT20; experimental; PMID:14732265)
- Claviceps purpurea (strain 20.1) (Ergot fungus) (Sphacelia segetum): dmaW (M1WA41; experimental; PMID:14732265); dmaW2 (Q9C141)
- Penicillium expansum (Blue mold rot fungus): cnsF (A0A0A2JWD0; experimental; PMID:25571861)
- Arthroderma otae (strain ATCC MYA-4605 / CBS 113480) (Microsporum canis): dmaW (C5FTN3; by similarity)
- Balansia obtecta: dmaW (Q6X1E1)
- Epichloe coenophiala (Tall fescue endophyte fungus) (Neotyphodium coenophialum): dmaW2 (Q6X2E1); dmaW1 (Q6X2E2)
- Epichloe typhina x Neotyphodium lolii (Neotyphodium sp. (strain Lp1)): dmaW (Q6X2E3)
- Penicillium roqueforti (strain FM164): ifgA (W6QIM8; by similarity)
- Trichophyton mentagrophytes (strain ATCC MYA-4681 / CBS 112371) (Arthroderma benhamiae): dmaW (D4AK48; by similarity)
- Trichophyton verrucosum (strain HKI 0517): dmaW (D4D449; by similarity)

Literature: PMID:14732265, PMID:15870460, PMID:7488077, PMID:999297, PMID:1605639

Enzyme classification: EC 2.5.1.34, 4-dimethylallyltryptophan synthase
Gene Ontology function: GO:0050364 tryptophan dimethylallyltransferase activity
Cross-references: MetaCyc TRYPTOPHAN-DIMETHYLALLYLTRANSFERASE-RXN; KEGG R01657
Rhea entry RHEA:14173.
